MNXR178326: RXN-9264.c

Reaction: herniarin (MNXM18350) + a demethylated methyl acceptor (MNXM96057) = umbelliferone (MNXM2293)
Not balanced or not checked.
Compounds:
- herniarin (MNXM18350; chebi:5679), C10H8O3, charge 0, SMILES COC1=CC2=C(C=CC(=O)O2)C=C1
- a demethylated methyl acceptor (MNXM96057; metacycM:Demethylated-methyl-acceptors), H4*, charge 0, SMILES [H][*]([H])([H])[H]
- umbelliferone (MNXM2293; chebi:27510), C9H6O3, charge 0, SMILES O=C1C=CC2=CC=C(O)C=C2O1

The same reaction in each source database:
- ModelSEED rxn28465 (RXN-9264.c): Umbelliferone = Herniarin + Demethylated-methyl-acceptors
